Organism: Vibrio mimicus

Sub-pathway: L-homoserine from L-aspartate
Step 2 of 3: Aspartate-semialdehyde dehydrogenase, gene asd, UniProt Q60080, EC 1.2.1.11
  L-aspartate 4-semialdehyde + phosphate + NADP(+) = 4-phospho-L-aspartate + NADPH + H(+) [RHEA:24284]

Pathway: L-methionine biosynthesis via de novo pathway (amino-acid biosynthesis) in Vibrio mimicus.
